Proposed model shows the requirement of the IL-4RAlpha-Jak2-mediated signaling pathway for IL-13-induced M2 gene expression in human monocytes/macrophages
Hck Is a Key Regulator of Gene Expression in Alternatively Activated Human Monocytes. Ashish Bhattacharjee, et al. J Biol Chem. 2011 Oct 21;286(42):36709-36723. PMC3196116, F10

Proposed model shows the requirement of the IL-4Rα-Jak2-mediated signaling pathway for IL-13-induced M2 gene expression in human monocytes/macrophages. IL-13 stimulates the Src kinase Hck via the IL-4Rα-Jak2-dependent signaling pathway leading to the activation of the Hck-MKK3/6-p38 MAPK signaling cascade. Consequently Stat1 and Stat3 are maximally activated, and gene expression of 15-LO, mannose receptor, MAO-A, and CD36 is induced.

Automatic matches of the figure's words to Homo sapiens gene names (unchecked): JAK2, STAT1, HCK, STAT3, CD36
